Organism: Homo sapiens
Source: DisGeNet, disease

Members (44):
- ADIPOQ, ATG16L1, BACH2, CCL2, CCNY, CIBAR2, CRP, DENND1B, DNMT3A, ERAP2, FN1, FPR2, FUT2, GPBAR1, HLA-DRB1, IFNG, IGF1, IL10, IL12B, IL23R, IL2RA, IL6, IRGM, LEP, MST1, MTHFR, NCF4, NKX2-3, NLRP3, NOD2, NR1H4, PHOX2B, PPARA, PPARG, PTPN2, SLC11A1, SMAD3, TAGAP, TCF7, TLR4, TLR9, TNF, TYK2, VTN

Category: Crohn's disease of large bowel